Relations of Homo sapiens ANKRD30BP2 in Comparative Toxicogenomics Database, through Pathway Commons

ANKRD30BP2 is affected by aflatoxin B1 [PMID 27153756]; cadmium atom [PMID 24376830]; sodium arsenite [PMID 29301061]; titanium dioxide [PMID 34973136]; valproic acid [PMID 29154799].